Triamterene
Rattus norvegicus, Comparative Toxicogenomics Database, MeSH D014223

Triamterene results in increased expression of mRNA:
- Bcat1, Lmcd1, Rnd1, Serpine1 (PMID 23558518)

Effects on cell and tissue processes:
- [Triamterene co-treated with Amiloride] promotes the reaction [Furosemide results in increased renal sodium excretion], in Urinary Tract (PMID 3774022)
